RUNX3 regulates CDKN1A transcription

Organism: Homo sapiens
Source: Reactome R-HSA-8941855

RUNX3 contributes to the upregulation of the CDKN1A (p21) gene transcription in response to TGF-beta (TGFB1) signaling. RUNX3 binds to SMAD3 and SMAD4, and cooperates with the activated SMAD3:SMAD4 complex in transactivation of CDKN1A. Runx3 knockout mice exhibit decreased sensitivity to TGF-beta and develop gastric epithelial hyperplasia (Chi et al. 2005). In response to TGF-beta signaling, the CBFB:RUNX3 complex binds to the tumor suppressor ZFHX3 (ATBF1) and, through an unknown mechanism, this complex positively regulates the CDKN1A transcription (Mabuchi et al. 2010).
In addition, RUNX3 may act as a TP53 co-factor, stimulating TP53-mediated transcription of target genes, including CDKN1A (p21) (Yamada et al. 2010).
Evidence (PubMed): 20599712, 16135801, 20353948

Parent pathway: Transcriptional regulation by RUNX3

Steps, following the curated links (steps without a link are placed after those that make their inputs):

Step 1. RUNX3 binds SMAD3 and SMAD4
Inputs: p-2S-SMAD3:p-2S-SMAD3:SMAD4 + RUNX3
Outputs: RUNX3:p-2S-SMAD3:p-2S-SMAD3:SMAD4
Location: nucleoplasm
RUNX3 binds the complex of SMAD3 and SMAD4, formed in response to TGF-beta (TGFB1) signaling (Hanai et al. 1999, Chi et al. 2005).
Where:
  p-2S-SMAD3:p-2S-SMAD3:SMAD4 = complex of SMAD4, 2 p-2S-SMAD3
  p-2S-SMAD3: with O-phospho-L-serine at 423, O-phospho-L-serine at 425
  RUNX3:p-2S-SMAD3:p-2S-SMAD3:SMAD4 = complex of p-2S-SMAD3:p-2S-SMAD3:SMAD4, RUNX3
Evidence (PubMed): 16135801, 10531362
Follows, from another pathway: The SMAD2/3:SMAD4 complex transfers to the nucleus (in Signaling by NODAL); RUNX3 translocates to the nucleus (in Regulation of RUNX3 expression and activity)
Followed by: step 2
Leads on, in another pathway, to: RUNX3 binds the BCL2L11 (BIM) gene (in RUNX3 regulates BCL2L11 (BIM) transcription)

Step 2. The complex of RUNX3, SMAD3 and SMAD4 binds the CDKN1A gene promoter
Inputs: p21 gene (CDKN1A) + RUNX3:p-2S-SMAD3:p-2S-SMAD3:SMAD4
Outputs: RUNX3:p-2S-SMAD3:p-2S-SMAD3:SMAD4:CDKN1A gene
Location: nucleoplasm
The CDKN1A (p21) gene promoter contains five putative RUNX3 binding sites. RUNX3 binds the CDKN1A promoter. The complex of SMAD4 and activated SMAD3, a known CDKN1A transcriptional activator, can bind to RUNX3 to cooperatively activate the CDKN1A gene transcription (Chi et al. 2005).
Where:
  RUNX3:p-2S-SMAD3:p-2S-SMAD3:SMAD4:CDKN1A gene = complex of p21 gene (CDKN1A), RUNX3:p-2S-SMAD3:p-2S-SMAD3:SMAD4
Evidence (PubMed): 16135801
Followed by: step 3

Step 3. CDKN1A gene expression is synergistically activated by RUNX3, SMAD3 and SMAD4
Inputs: p21 gene (CDKN1A)
Outputs: CDKN1A
Location: nucleoplasm
Activated by: RUNX3:p-2S-SMAD3:p-2S-SMAD3:SMAD4:CDKN1A gene (active unit: RUNX3:p-2S-SMAD3:p-2S-SMAD3:SMAD4)
RUNX3 binds the complex of SMAD4 and SMAD3, generated in response to TGF-beta (TGFB1) signaling. While the individual action of the SMAD3:SMAD4 complex or RUNX3 can induce 2-3-fold activation of CDKN1A transcription, the synergistic action of SMAD3, SMAD4 and RUNX3 induces 10-fold activation of CDKN1A transcription. Runx3 knockout mice exhibit decreased sensitivity to TGF-beta and develop gastric epithelial hyperplasia (Chi et al. 2005).
Evidence (PubMed): 16135801

Step 4. RUNX3 binds ZFHX3
Inputs: RUNX3 + ZFHX3
Outputs: RUNX3:ZFHX3
Location: nucleoplasm
Activated by: Dimeric TGFB1 [extracellular region]
In response to TGF-beta (TGFB1) signaling, RUNX3 binds to the homeobox transcription factor and tumor suppressor ZFHX3 (ATBF1). The exact mechanism and regulation of RUNX3 and ATBF1 binding is not known (Mabuchi et al. 2010).
Where:
  RUNX3:ZFHX3 = complex of RUNX3, ZFHX3
  Dimeric TGFB1 = complex of 2 TGFB1
Evidence (PubMed): 20599712
Follows, from another pathway: RUNX3 translocates to the nucleus (in Regulation of RUNX3 expression and activity)
Followed by: step 5

Step 5. CDKN1A (p21) gene expression is positively regulated by RUNX3 and ZFHX3
Inputs: p21 gene (CDKN1A)
Outputs: CDKN1A
Location: nucleoplasm
Activated by: RUNX3:ZFHX3
Transcription of the CDKN1A (p21) gene is synergistically stimulated by RUNX3 and ZFHX3 (ATBF1), presumably through formation of the complex between RUNX3 and ZFHX3. RUNX3 and ZFHX3 can also stimulate CDKN1A transcription independently of one another, albeit to a lower level than when they act in tandem (Mabuchi et al. 2010).
Evidence (PubMed): 20599712

Step 6. RUNX3 binds TP53
Inputs: RUNX3 + TP53 Tetramer
Outputs: RUNX3:TP53 tetramer
Location: nucleoplasm
RUNX3 can bind to TP53 (p53). The interaction involves the C-termini of both RUNX3 and TP53. RUNX3 may act as a TP53 co-factor, stimulating TP53-mediated transcription of target genes, including CDKN1A (p21). RUNX3 may also interact with phosphorylated ATM kinase in response to DNA damage and facilitate ATM-mediated phosphorylation and stabilization of TP53 (Yamada et al. 2010).
Where:
  TP53 Tetramer = complex of 4 TP53
  RUNX3:TP53 tetramer = complex of TP53 Tetramer, RUNX3
Evidence (PubMed): 20353948
Follows, from another pathway: TP53 forms homotetramers (in Regulation of TP53 Expression); RUNX3 translocates to the nucleus (in Regulation of RUNX3 expression and activity)

Members (7): CDKN1A, RUNX3, SMAD3, SMAD4, TGFB1, TP53, ZFHX3